Curated chemical-gene interactions, Comparative Toxicogenomics Database
Organism: Homo sapiens

Effects on cell and tissue processes:
- the compound results in increased hydrogen peroxide biosynthetic process, in Abdominal Fat (PMID 27475863)

Compound: methylamine (MeSH C027451)
